methanofuran b (cpd15892) in ModelSEED biochemistry

formula C29H38N5O11, charge -1, mass 760.0; SMILES [NH3+]Cc1cc(COc2ccc(CCNC(=O)CC[C@H](NC(=O)CC[C@H](NC(=O)CC[C@H]([NH3+])C(=O)[O-])C(=O)[O-])C(=O)[O-])cc2)co1; InChIKey XXCHLLISXXYZOH-VABKMULXSA-M

MetaCyc CPD-7628; BiGG mfr_b

Formed in:
- H+ + formylmethanofuran b + tetrahydrosarcinapterin <=> formyltetrahydrosarcinapterin + methanofuran b (rxn10522)
Consumed in:
- CO2 + H+ + 2 ferredoxin (reduced) 2[4Fe-4S] + methanofuran b <=> H2O + 2 ferredoxin (oxidized) 2[4Fe-4S] + formylmethanofuran b (rxn10521)
- 2 H2O + methanofuran b => 2 L-Glutamate + 4-[N-gamma-L-glutamyl-)-p-(beta-aminoethyl)phenoxy-methyl]-2-(aminomethyl)furan (rxn42902)